# Protein arginine N-methyltransferase 1 (PRMT1, UniProt Q99873)

Organism: Homo sapiens
EC: 2.1.1.319

## Function
Arginine methyltransferase that methylates (mono and asymmetric dimethylation) the guanidino nitrogens of arginyl residues present in proteins such as ESR1, histone H2, H3 and H4, PIAS1, HNRNPA1, HNRNPD, NFATC2IP, SUPT5H, TAF15, EWS, HABP4 and SERBP1 (PubMed:16879614). Constitutes the main enzyme that mediates monomethylation and asymmetric dimethylation of histone H4 'Arg-4' (H4R3me1 and H4R3me2a, respectively), a specific tag for epigenetic transcriptional activation. Together with dimethylated PIAS1, represses STAT1 transcriptional activity, in the late phase of interferon gamma (IFN-gamma) signaling. May be involved in the regulation of TAF15 transcriptional activity, act as an activator of estrogen receptor (ER)-mediated transactivation, play a key role in neurite outgrowth and act as a negative regulator of megakaryocytic differentiation, by modulating p38 MAPK pathway. Methylates FOXO1 and retains it in the nucleus increasing its transcriptional activity. Methylates CHTOP and this methylation is critical for its 5-hydroxymethylcytosine (5hmC)-binding activity (PubMed:25284789). Methylates H4R3 in genes involved in glioblastomagenesis in a CHTOP- and/or TET1-dependent manner (PubMed:25284789).